Alpha-synuclein signaling

Organism: Homo sapiens
Source: NCI-Nature Pathway Interaction Database alphasynuclein_pathway

Outcomes:
- neuron apoptosis: activators (+): DA related ROS
- neuron apoptosis: inhibited by: BAD/PKC delta/Alpha-Synuclein
- cell death: activators (+): 26S Proteasome {inactive}
- negative regulation of transcription: activators (+): Alpha-Synuclein (Aggregates)
- proteasomal ubiquitin-dependent protein catabolic process: inhibited by: 26S Proteasome {inactive}
- positive regulation of gene-specific transcription: activators (+): Alpha-Synuclein (Aggregates)
- protein targeting to lysosome: activators (+): Alpha-Synuclein (Aggregates)
- degradation: activators (+): Alpha-Synuclein/HSP70-1/CHIP
- degradation: activators (+): 26S Proteasome
- degradation: activators (+): MAOB

Steps (the source gives no order; links and order are inferred where one step's product is used by another):

Step 1
Alpha-Synuclein (SNCA) {O4'-phospho-L-tyrosine} => Alpha-Synuclein (SNCA) {active, O4'-phospho-L-tyrosine, O-phospho-L-serine at 129}
Location: cytoplasm
Catalysed by: GRK5 {active, O-phospho-L-serine at 484, O-phospho-L-threonine at 485}
References, PMID: 10852916
Leads to: step 31, step 3, step 27, step 5, step 7, step 9, step 10, step 6

Step 2
Alpha-Synuclein (SNCA) {O4'-phospho-L-tyrosine} => Alpha-Synuclein (SNCA) {active, O4'-phospho-L-tyrosine, O-phospho-L-serine at 129}
Location: cytoplasm
Catalysed by: CK2A1 (CSNK2A1) {active}
References, PMID: 14645218
Leads to: step 31, step 3, step 27, step 5, step 7, step 9, step 10, step 6

Step 3
Alpha-Synuclein (SNCA) {active, O4'-phospho-L-tyrosine, O-phospho-L-serine at 129} => Alpha-Synuclein (SNCA) {active, ubiquitinylated lysine, O4'-phospho-L-tyrosine, O-phospho-L-serine at 129}
Location: cytoplasm
Catalysed by: UCHL1
Where:
  UCHL1 (as a complex) = complex of 2 UCHL1
Leads to: step 14, step 4

Step 4
Alpha-Synuclein (SNCA) {active, ubiquitinylated lysine, O4'-phospho-L-tyrosine, O-phospho-L-serine at 129} => Alpha-Synuclein (fragmented) (SNCA) {inactive}
Location: cytoplasm
Catalysed by: 26S Proteasome | UCHL1

Step 5: Complex assembly
Alpha-Synuclein (SNCA) {active, O4'-phospho-L-tyrosine, O-phospho-L-serine at 129} [cytoplasm] + HSP70-1 (HSPA4) + CHIP (STUB1) => Alpha-Synuclein/HSP70-1/CHIP
Where:
  Alpha-Synuclein/HSP70-1/CHIP = complex of CHIP (STUB1), Alpha-Synuclein (SNCA) {active, O4'-phospho-L-tyrosine, O-phospho-L-serine at 129}, HSP70-1 (HSPA4)
References, PMID: 15671022
Leads to: step 6, degradation

Step 6: Complex assembly
Alpha-Synuclein (SNCA) {active, O4'-phospho-L-tyrosine, O-phospho-L-serine at 129} [cytoplasm] => Alpha-Synuclein (Aggregates)
Inhibited by: Alpha-Synuclein/HSP70-1/CHIP

Step 7
PP2A (PPP2R5D) => PP2A (PPP2R5D) {active}
Catalysed by: Alpha-Synuclein (SNCA) {active, O4'-phospho-L-tyrosine, O-phospho-L-serine at 129} [cytoplasm]
References, PMID: 16030137
Leads to: step 8

Step 8
TH {active, O-phospho-L-serine at 71} => TH {inactive}
Catalysed by: PP2A (PPP2R5D) {active}

Step 9: Complex assembly
PKC delta (PRKCD) + Alpha-Synuclein (SNCA) {active, O4'-phospho-L-tyrosine, O-phospho-L-serine at 129} [cytoplasm] + BAD [cytoplasm] => BAD/PKC delta/Alpha-Synuclein
Where:
  BAD/PKC delta/Alpha-Synuclein = complex of Alpha-Synuclein (SNCA) {active, O4'-phospho-L-tyrosine, O-phospho-L-serine at 129}, PKC delta (PRKCD), BAD
References, PMID: 15978696
Leads to: neuron apoptosis

Step 10: Complex assembly
Alpha-Synuclein (SNCA) {active, O4'-phospho-L-tyrosine, O-phospho-L-serine at 129} [cytoplasm] => Alpha-Synuclein (Aggregates)
Catalysed by: FKBP12 (FKBP1A)
Inhibited by: FK506

Step 11
Alpha-SP22 (SNCA) {active, O-glycosyl-L-serine, O4'-phospho-L-tyrosine} => Alpha-SP22 (SNCA) {active, ubiquitinylated lysine, O-glycosyl-L-serine, O4'-phospho-L-tyrosine}
Location: cytoplasm
Catalysed by: Parkin (PRKN) | UbcH7 (UBE2L3)
References, PMID: 15944382, 11431533, 11588587
Leads to: step 14, step 12

Step 12
Alpha-SP22 (SNCA) {active, ubiquitinylated lysine, O-glycosyl-L-serine, O4'-phospho-L-tyrosine} => Alpha-SP22 fragmented (SNCA) {inactive}
Location: cytoplasm
Catalysed by: UCHL1 | 26S Proteasome

Step 13
Synphilin-1 => Synphilin-1 {ubiquitinylated lysine}
Catalysed by: Parkin (PRKN) [cytoplasm]
References, PMID: 11590439
Leads to: step 14

Step 14: Complex assembly
Synphilin-1 {ubiquitinylated lysine} + Alpha-Synuclein (SNCA) {active, ubiquitinylated lysine, O4'-phospho-L-tyrosine, O-phospho-L-serine at 129} [cytoplasm] + Alpha-SP22 (SNCA) {active, ubiquitinylated lysine, O-glycosyl-L-serine, O4'-phospho-L-tyrosine} [cytoplasm] + Lipids + Alpha-Synucelin (Fibrillar inclusion bodies) => LEWY BODY
Activators (+): the process response to stress
Inhibited by: Alpha-Synuclein (fragmented) (SNCA) {inactive, O-phospho-L-serine at 129} [cytoplasm]
Where:
  LEWY BODY = complex of Synphilin-1 {ubiquitinylated lysine}, Lipids, Alpha-SP22 (SNCA) {active, ubiquitinylated lysine, O-glycosyl-L-serine, O4'-phospho-L-tyrosine}, Alpha-Synuclein (SNCA) {active, ubiquitinylated lysine, O4'-phospho-L-tyrosine, O-phospho-L-serine at 129}, Alpha-Synuclein (SNCA) {active, O-phospho-L-serine at 129}
References, PMID: 11590439, 14991825
Leads to: step 15

Step 15
26S Proteasome => 26S Proteasome {inactive}
Catalysed by: LEWY BODY
References, PMID: 12551928
Leads to: proteasomal ubiquitin-dependent protein catabolic process, cell death

Step 16
Src family kinases => Src Family Kinases-active (LCK) {active}
Catalysed by: Pyk2 (PTK2B) {active, O4'-phospho-L-tyrosine at 402}
Where:
  Src family kinases = any of Fgr, Lyn, Lck, Yes (YES1), Blk, Hck, Src, Fyn
  Src Family Kinases-active (LCK) {active} = any of Fgr {active, O4'-phospho-L-tyrosine at 412}, Lyn {active, O4'-phospho-L-tyrosine at 396}, Lck {active, O4'-phospho-L-tyrosine at 393}, Yes (YES1) {active, O4'-phospho-L-tyrosine at 425}, Blk {active, O4'-phospho-L-tyrosine at 388}, Hck {active, O4'-phospho-L-tyrosine at 410}, Src {active, O4'-phospho-L-tyrosine at 419}, Fyn {active, O4'-phospho-L-tyrosine at 420}
Leads to: step 17

Step 17
Alpha-Synuclein (SNCA) {O4'-phospho-L-tyrosine} => Alpha-Synuclein (SNCA) {active, O4'-phospho-L-tyrosine, O4'-phospho-L-tyrosine at 125, O-phospho-L-serine at 129}
Location: cytoplasm
Catalysed by: Src Family Kinases-active (LCK) {active}
References, PMID: 12096713, 11078745
Leads to: step 18, step 19

Step 18: Complex assembly
Alpha-Synuclein (SNCA) {active, O4'-phospho-L-tyrosine, O4'-phospho-L-tyrosine at 125, O-phospho-L-serine at 129} [cytoplasm] + PLD2 => Alpha-Synuclein/PLD2
Where:
  Alpha-Synuclein/PLD2 = complex of PLD2 {inactive}, Alpha-Synuclein (SNCA) {active, O4'-phospho-L-tyrosine, O4'-phospho-L-tyrosine at 125, O-phospho-L-serine at 129}
References, PMID: 11821392

Step 19: Complex assembly
PLD1 + Alpha-Synuclein (SNCA) {active, O4'-phospho-L-tyrosine, O4'-phospho-L-tyrosine at 125, O-phospho-L-serine at 129} [cytoplasm] => Alpha-Synuclein/PLD1
Where:
  Alpha-Synuclein/PLD1 = complex of PLD1 {inactive}, Alpha-Synuclein (SNCA) {active, O4'-phospho-L-tyrosine, O4'-phospho-L-tyrosine at 125, O-phospho-L-serine at 129}

Step 20: Complex assembly
Alpha-Synuclein (SNCA) {O4'-phospho-L-tyrosine} [cytoplasm] + DJ1 (PARK7) => Alpha-Synuclein/DJ1
Where:
  Alpha-Synuclein/DJ1 = complex of Alpha-Synuclein (SNCA) {O4'-phospho-L-tyrosine}, DJ1 (PARK7)
References, PMID: 16403519, 15935068
Leads to: step 21

Step 21
Alpha-Synuclein/DJ1 => Alpha-Synuclein/DJ1 (aggregates)

Step 22: Complex assembly
Alpha-Synuclein (SNCA) {O4'-phospho-L-tyrosine} [cytoplasm] + DAT (SLC6A3) [cytoplasm] => Alpha-Synuclein/DAT [plasma membrane]
Inhibited by: Colchicine
Where:
  Alpha-Synuclein/DAT = complex of Alpha-Synuclein (SNCA) {O4'-phospho-L-tyrosine}, DAT (SLC6A3)
References, PMID: 11292651
Leads to: step 23

Step 23: Transport
Dopamine [extracellular region] => Dopamine [cytoplasm]
Catalysed by: Alpha-Synuclein/DAT [plasma membrane]

Step 24
Alpha-Synuclein (Aggregates) => Alpha-Synuclein (Fibrillar inclusion bodies)
Leads to: step 25

Step 25: Complex assembly
Alpha-Synuclein (Fibrillar inclusion bodies) => Alpha-Synuclein (fragmented) (SNCA) {inactive} [cytoplasm]
Catalysed by: Calpain-1 (CAPN1)

Step 26: Complex assembly
Alpha-Synuclein (SNCA) {O4'-phospho-L-tyrosine} [cytoplasm] + Torsin A (TOR1A) => Alpha-Synuclein/Torsin A
Where:
  Alpha-Synuclein/Torsin A = complex of Alpha-Synuclein (SNCA) {O4'-phospho-L-tyrosine}, Torsin A (TOR1A)
References, PMID: 12421356
Leads to: step 27

Step 27: Complex assembly
Alpha-Synuclein (SNCA) {active, O4'-phospho-L-tyrosine, O-phospho-L-serine at 129} [cytoplasm] => Alpha-Synuclein (Aggregates)
Inhibited by: Alpha-Synuclein/Torsin A

Step 28: Complex assembly
PLC beta 2 (PLCB2) + Alpha-Synuclein (SNCA) {O4'-phospho-L-tyrosine} [cytoplasm] => Alpha-Synuclein/PLC beta 2
Where:
  Alpha-Synuclein/PLC beta 2 = complex of Alpha-Synuclein (SNCA) {O4'-phospho-L-tyrosine}, PLC beta 2 (PLCB2) {active}
Leads to: step 29

Step 29
PI-4-5-P2 => IP3
Catalysed by: Alpha-Synuclein/PLC beta 2

Step 30: Transport
NEUROSIN (KLK6) => NEUROSIN (KLK6) [cytoplasm]
Activators (+): the process response to stress
Leads to: step 31

Step 31
Alpha-Synuclein (SNCA) {active, O4'-phospho-L-tyrosine, O-phospho-L-serine at 129} => Alpha-Synuclein (fragmented) (SNCA) {inactive}
Location: cytoplasm
Catalysed by: NEUROSIN (KLK6)
References, PMID: 12928483

Step 32: Complex assembly
Alpha-Synuclein (SNCA) {O4'-phospho-L-tyrosine} [cytoplasm] => Alpha-Synuclein (Aggregates)
Catalysed by: Eosine
References, PMID: 11744621

Step 33
Alpha-Synuclein (SNCA) {O4'-phospho-L-tyrosine} => Alpha-Synuclein (SNCA) {active, O4'-phospho-L-tyrosine, O4'-phospho-L-tyrosine at 125, O4'-phospho-L-tyrosine at 133, O4'-phospho-L-tyrosine at 136}
Location: cytoplasm
Catalysed by: Syk
References, PMID: 11744621

Step 34
PKC (PRRT2) => PKC (PRRT2) {inactive}
Catalysed by: Alpha-Synuclein (Aggregates)
References, PMID: 10407019

Step 35
Alpha-Synuclein (SNCA) {O4'-phospho-L-tyrosine} => Alpha-Synuclein (fragmented) (SNCA) {inactive}
Location: cytoplasm
Catalysed by: Calpain-1 (CAPN1)
References, PMID: 12887682

Step 36
PLD2 => PLD2 {inactive}
Catalysed by: Alpha-Synuclein (Aggregates)

Step 37: Complex assembly
Alpha-Synuclein (SNCA) {O4'-phospho-L-tyrosine} [cytoplasm] + alpha-Tubulin/beta-Tubulin => Alpha-Synuclein/alpha-Tubulin/beta-Tubulin
Where:
  Alpha-Synuclein/alpha-Tubulin/beta-Tubulin = complex of Alpha-Synuclein (SNCA) {O4'-phospho-L-tyrosine}, alpha-Tubulin/beta-Tubulin
References, PMID: 11687285

Step 38
Alpha-Synuclein (SNCA) {O4'-phospho-L-tyrosine} => Alpha-SP22 (SNCA) {O-glycosyl-L-serine, O4'-phospho-L-tyrosine}
Location: cytoplasm

Members (34): BAD, BLK, CAPN1, CSNK2A1, FGR, FKBP1A, FYN, GRK5, HCK, HSPA4, KLK6, LCK, LYN, MAOB, PARK7, PLCB2, PLD1, PLD2, PPP2R5D, PRKCD, PRKN, PRRT2, PTK2B, Q9HC59, SLC6A3, SNCA, SRC, STUB1, SYK, TH, TOR1A, UBE2L3, UCHL1, YES1